# NEUROG1 (neurogenin 1)

Organism: Homo sapiens
Source: CollecTRI
Content: signed transcription factor to target gene interactions collected from curated and text-mined resources

Activated targets (13):
- ASCL1 (achaete-scute family bHLH transcription factor 1): GEREDB; PMID 16766700
- ATOH1 (atonal bHLH transcription factor 1): GEREDB (sign from the factor's usual mode); PMID 20661473
- BTBD6 (BTB domain containing 6): GEREDB; PMID 20080956
- CBLIF (cobalamin binding intrinsic factor): ExTRI (sign from the factor's usual mode); PMID 19813087
- DLL1 (delta like canonical Notch ligand 1): Pavlidis2021; PMID 17141158
- LGR5 (leucine rich repeat containing G protein-coupled receptor 5): ExTRI, NTNU curated; PMID 19813087
- NEUROD1 (neuronal differentiation 1): GEREDB; PMID 16678150, 19578021, 20661473, 9828092
- NEUROD2 (neuronal differentiation 2): GEREDB, SIGNOR; PMID 10814830, 14697366
- NEUROG2 (neurogenin 2): GEREDB (sign from the factor's usual mode); PMID 19578021
- PCSK6 (proprotein convertase subtilisin/kexin type 6): ExTRI, NTNU curated (sign from the factor's usual mode); PMID 11736660
- PKM (pyruvate kinase M1/2): ExTRI, NTNU curated; PMID 17259180
- PROK2 (prokineticin 2): GEREDB; PMID 17259180
- TH (tyrosine hydroxylase): GEREDB; PMID 16549779

Repressed targets (3):
- CHRD (chordin): GEREDB; PMID 12975341
- SOX2 (SRY-box transcription factor 2): ExTRI, NTNU curated; PMID 23447599
- VSX2 (visual system homeobox 2): GEREDB; PMID 19578021
